Network: PDGF-PDGFR-PI3K signaling pathway
KEGG network element N00039, Homo sapiens
Type: Reference

## Definition
PDGF -> PDGFR -> PI3K -> PIP3 -> AKT -> MTOR -> S6K

## Steps
1) PDGF (PDGFA, PDGFB) activates PDGFR (PDGFRA, PDGFRB).
2) PDGFR activates PI3K (PIK3CA, PIK3CB, PIK3CD).
3) PI3K leads to PIP3 (Phosphatidylinositol-3, 4, 5-trisphosphate).
4) PIP3 activates AKT (AKT1, AKT2, AKT3).
5) AKT activates MTOR.
6) MTOR activates S6K (RPS6KB1, RPS6KB2).

## Metabolites
- Phosphatidylinositol-3,4,5-trisphosphate (C05981)

## Genes
- PDGFA; platelet derived growth factor subunit A (GeneID 5154)
- PDGFB; platelet derived growth factor subunit B (GeneID 5155)
- PDGFRA; platelet derived growth factor receptor alpha (GeneID 5156)
- PDGFRB; platelet derived growth factor receptor beta (GeneID 5159)
- PIK3CA; phosphatidylinositol-4,5-bisphosphate 3-kinase catalytic subunit alpha (GeneID 5290)
- PIK3CB; phosphatidylinositol-4,5-bisphosphate 3-kinase catalytic subunit beta (GeneID 5291)
- PIK3CD; phosphatidylinositol-4,5-bisphosphate 3-kinase catalytic subunit delta (GeneID 5293)
- AKT1; AKT serine/threonine kinase 1 (GeneID 207)
- AKT2; AKT serine/threonine kinase 2 (GeneID 208)
- AKT3; AKT serine/threonine kinase 3 (GeneID 10000)
- MTOR; mechanistic target of rapamycin (GeneID 2475)
- RPS6KB1; ribosomal protein S6 kinase B1 (GeneID 6198)
- RPS6KB2; ribosomal protein S6 kinase B2 (GeneID 6199)

## Network maps
- Glioma (nt06273)
- PI3K signaling (cancer) (nt06214)
- Human cytomegalovirus (HCMV) (nt06167)
- Human papillomavirus (HPV) (nt06166)

## Pathways
- PI3K-Akt signaling pathway (hsa04151)

## References
- Liu P et al. Targeting the phosphoinositide 3-kinase pathway in cancer. Nat Rev Drug Discov 8:627-44 (2009) doi:10.1038/nrd2926
- Blume-Jensen P and Hunter T. Oncogenic kinase signalling. Nature 411:355-65 (2001) doi:10.1038/35077225
- Wymann MP and Pirola L. Structure and function of phosphoinositide 3-kinases. Biochim Biophys Acta 1436:127-50 (1998) PMID:9838078
